PNLIP (pancreatic lipase)
Signalling relations curated in SPIKE. Organism: Homo sapiens.

Interacts with: CLPS (IP) [PMID 1522902, 16189514]; YWHAE (Y2H) [PMID 20936779]